Target: AZI2
Organism: Homo sapiens
Identifier: Q9H6S1
Protein name: 5-azacytidine-induced protein 2

Regulation collected from pathway and interaction resources:
1. TBK1 (Serine/threonine-protein kinase TBK1) activates AZI2 [CancerCellMap, HINT, HPRD, InnateDB, IntAct, PhosphoPoint, SPIKE, Wang; PMID 14560022, 14743216, 19820708, 21903422, 21931555, 27620379, 29251827, 32707033, 17145710]
2. IKBKE (Inhibitor of nuclear factor kappa-B kinase subunit epsilon) acts on AZI2 [CancerCellMap, HINT, HPRD, InnateDB, PhosphoPoint; PMID 14560022, 21931555]
3. Signalling regulators without a cited paper, each activates AZI2: JUN, NFKB1 [KEGG]
4. AR (Androgen receptor) regulates transcription of AZI2 [HTRIdb; PMID 20610535]
5. FOXP3 (Forkhead box protein P3) regulates transcription of AZI2 [HTRIdb; PMID 20554955]
6. Transcription factors without a cited paper, each regulates transcription of AZI2: ETS1 [KEGG, PAZAR, DoRothEA confidence D]
7. Binding partners, no direction known: APBA3 [HINT, InnateDB; PMID 21903422, 33961781]; CALCOCO2 [HINT, InnateDB; PMID 21903422, 30459273, 33961781, 19820708]; CEBPB [KEGG]; FOS [KEGG]; IRF5 [KEGG]; JUN [KEGG]; MYC [KEGG]; NFKB1 [KEGG]; TICAM1 [HPRD, InnateDB; PMID 15611223, 17982077]

Intercellular roles and location: intracellular